A biosynthetic gene cluster
Organism: Byssochlamys sp. IMV 00236 (NCBI taxon 2562441)
Biosynthetic class: PKS
Locus: MSJH02000815.1, positions 275072-281748
Annotation: completeness unknown, quality questionable, entry retired (Missing gene annotations).

References: PMID 33989788, doi:10.1016/j.fgb.2021.103567

This cluster makes ywa1 (MIBiG BGC0002241).

Compounds
- ywa1: SMILES CC1(O)CC(=O)C2=C(O)C3=C(O)C=C(O)C=C3C=C2O1; database ids npatlas:NPA033448